SynGO synapse annotation of NRG1
GO-CAM causal activity model. Organism: Homo sapiens.
Rationale: Fig.1: "NRG-1β depotentiates LTP at CA1 synapses." Fig.2: "NRG-1β-mediated LTP reversal shares similarities with activity-dependent depotentiation" Fig.3: "NRG-1β acts postsynaptically on AMPA receptors to reverse LTP" Fig.4: "Effects of NRG-1 on transfected and native surface GluR1 AMPARs in hippocampal neurons. " - "Hippocampal neurons were cotransfected with untagged GluR2 and a GluR1 construct fused at its N-terminal extracellular domain to seGFP to monitor in real time its surface expression (Ashby et al., 2004), exploiting the pH sensitivity of seGFP that renders it ~20-fold more fluorescent at the cell surface (pH ~ 7.4) than in endocytic vesicles (pH ~ 5.5)." - "NRG-1β caused a significant reduction in fluorescence at receptor clusters and in neurites (Fig. 4A, top), starting ~2 min after the onset of perfusion, as shown in the line graphs of the entire recording session (Fig. 4B, left). Five minutes after NRG-1β application (Fig. 4C, left), the levels of surface GluR1 receptors were reduced significantly (68.6 ± 5.3%) relative to those in chemLTP cultures (set to 100%). The NRG-1β-induced reduction of surface seGFP-GluR1 requires ErbB receptor activation, because the effect was blocked by PD158780 (Fig. 4A-C, right). " - "As shown in Figure 4D (images are in supplemental material, available at www.jneurosci.org), chemLTP induction by glycine increased surface expression of GluR1-containing AMPARs (213 ± 29%) but not of NMDARs (120 ± 18%). Treatment of chemLTP cultures with NRG-1β reduced surface GluR1-containing AMPARs (106 ± 15%) to pre-chemLTP levels (Fig. 4D, left), and this was blocked by PD158780 (195 ± 26%). No changes in NMDAR surface levels were observed for any treatment (Fig. 4D, right), indicating that NRG-1β promotes the selective removal of surface AMPARs." Note: PD158780 is an ErbB receptor blocker.. Experimental description: - "Transverse hippocampal slices (300 μm) were prepared from 4- to 5-week-old C57BL/6 male mice ..." - "Dissociated hippocampal neuronal cultures, essentially glial free, were prepared from embryonic day 19 rat pups..." - "Human NRG-1β1 (amino acids 176-246) and NRG-1α2 (amino acids 177-241) epidermal growth factor (EGF)-like domain peptides..." 7/3/2018 Pim - Accession was selected after blast of the NLGN1; neuregulin-1 beta isoform peptide applied in the experiments ("TSHLVKCAEKEKTFCVNGGECFMVKDLSNPSRYLCKCPNEFTGDRCQNYVMASFYKHLGIEFMEAEELYQK")

Annotated activities:
1. activity of NRG1 [cell-based assay, confocal microscopy, field potential recording, over expression analysis, patch-clamp recording: PMID 16221846]
   part of: regulation of postsynaptic neurotransmitter receptor internalization (occurs in glutamatergic synapse (part of hippocampal formation)) [PMID 16221846]

Gene products: NRG1